Organism: Homo sapiens

Complexes listed under this subunit:
- [this subunit] x2 [PDB; PDB:2ddk, PDB:2fvz, PDB:2czh]

Subunit: IMPA2